# Fibrosis
Organism: Homo sapiens
SIGNOR pathway: SIGNOR-Fibrosis

Transforming growth factor-β1 (TGF-β1) is a crucial mediator of fibrosis by activating downstream small mother against decapentaplegic (Smad) signaling which triggers pro-fibrotic genes overexpression. Smad3 is the major downstream regulator that promote TGF-β mediated tissue fibrosis, while Smad7 protects against fibrosis inhibiting the TGF-β1/Smad pathway. The renin-angiotensin system (RAS) also controls the fibrotic process.

Causal relations, from stimulus to outcome:
1. SMAD3 (SMAD family member 3) is a component of SMAD3/SMAD4 (complex) [nuclear factor].
  Evidence (PMID 9843571; Homo sapiens): TGF-beta treatment initiates a kinase cascade that results in the phosphorylation of Smad3, followed by its heteromerization with Smad4 and subsequent translocation into the nucleus.
2. REN (Renin) [extracellular] up-regulates the quantity of Angiotensin-1 [extracellular] by cleavage.
  Evidence (PMID 32201502; Homo sapiens): Renin is an aspartic protease that enzymatically cleaves its substrate angiotensinogen, which is produced by the liver, to form an inactive peptide: angiotensin (Ang)I or Ang (1–10).
3. AGT (Angiotensinogen) [extracellular] up-regulates the activity of REN [extracellular] by binding.
  Evidence (PMID 32201502; Homo sapiens): Renin is an aspartic protease that enzymatically cleaves its substrate angiotensinogen, which is produced by the liver, to form an inactive peptide: angiotensin (Ang)I or Ang (1–10).
4. Angiotensin-1 (Angiotensinogen) [extracellular] up-regulates the activity of ACE2 [receptor] by binding.
  Evidence (PMID 32201502; Homo sapiens): At first, ACE2 has been demonstrated to induce conversion of Ang I into Ang (1–7) by means of intermediate production of Ang (1–9), a fragment with unknown function.
5. Angiotensin-1 [extracellular] up-regulates the activity of ACE [receptor] by binding.
  Evidence (PMID 32201502; Homo sapiens): Ang I is subsequently converted into the major RAS effector peptide Ang II or Ang (1–8), through activity of the zinc-dependent protease ACE, which hydrolyzes two amino acids from the carboxy terminus of Ang I
6. Angiotensin-2 (Angiotensinogen) [extracellular] up-regulates the activity of AGTR2 [receptor] by binding.
  Evidence (PMID 32201502; Homo sapiens): Ang II initiates most of the RAS-attributed physiologic effects through selective interactions with G-proteincoupled Ang II type 1 (AT1) or type 2 (AT2) receptors and subsequent activation of distinct intra cellular signaling pathways
7. Angiotensin-2 [extracellular] up-regulates the activity of AGTR1 [receptor] by binding.
  Evidence (PMID 32201502; Homo sapiens): Ang II initiates most of the RAS-attributed physiologic effects through selective interactions with G-proteincoupled Ang II type 1 (AT1) or type 2 (AT2) receptors and subsequent activation of distinct intra cellular signaling pathways
8. Angiotensin 1-7 (Angiotensinogen) [extracellular] down-regulates the activity of NfKb-p65/p50 (complex) [nuclear factor] (indirect).
  Evidence (PMID 24168260; Homo sapiens): We hypothesized that the ACE2/Ang-(1-7)/Mas axis protects against pulmonary fibrosis by inhibiting the MAPK/NF-κB pathway.In summary, our study demonstrate that exogenous Ang-(1-7) and ACE2 overexpression protect against BLM- or AngII-induced pulmonary fibrosis by down-regulating the MAPK/NF-κB pathway. However, constant infusion of Ang-(1-7) paradoxically initiates an inflammatory response in the lungs. The antifibrotic effects of Ang-(1-7) noted here make the heptapeptide a strong candidate for a therapeutic target in humans with pulmonary fibrosis.
9. Angiotensin 1-7 [extracellular] up-regulates the activity of MAS1 [receptor] by binding.
  Evidence (PMID 23488800; Homo sapiens): Recent advances have improved our understanding of the renin-angiotensin system (RAS). These have included the recognition that angiotensin (Ang)-(1-7) is a biologically active product of the RAS cascade. The identification of the ACE homologue ACE2, which forms Ang-(1-7) from Ang II, and the GPCR Mas as an Ang-(1-7) receptor have provided the necessary biochemical and molecular background and tools to study the biological significance of Ang-(1-7).
10. SERPINE1 (Plasminogen activator inhibitor 1) [extracellular] up-regulates Fibrosis (phenotype) (indirect).
  Evidence (PMID 29474926; Homo sapiens): Plasminogen activator inhibitor-1 (PAI-1) formed in the injured alveolar epithelium also contributes to pulmonary fibrosis in a manner that involves vitronectin binding.
11. TGFb (protein family: TGFB1, TGFB3, TGFB2) [extracellular] up-regulates the activity of TGFBR2 [receptor] by binding.
  Evidence (PMID 22703233; Homo sapiens, macrophage): TGFbeta signals are transmitted via a cell surface receptor complex consisting of the TGFbeta type I receptor (TbetaRI) and TGFbeta type II receptor (TbetaRII). To initiate signal transduction, TGFbeta binds to TbetaRII, which in turn recruits TbetaRI, leading to the formation of a tetrameric receptor complex.
  Evidence (PMID 22326956; Homo sapiens): TGF-beta signaling mediates a wide range of biological activities in development and disease. TGF-beta ligands signal through heterodimeric type I and type II receptors (TGF-beta receptor type I [TbetaRI, also known as ALK5 and TGFBR1] and TbetaRII) that are members of the serine/threonine kinase family.
12. SMAD7 (SMAD family member 7) down-regulates the quantity of SMAD3 by transcriptional regulation.
  Evidence (PMID 30017632; Homo sapiens): The downstream molecules including mad2, smad3, smad4 and smad7 are involved in TGF-β1-induced EMT,while Smad7 blocks the smad3 expression
13. SMAD7 down-regulates the activity of TGFBR1 [receptor] by binding.
  Evidence (PMID 30017632; Homo sapiens): Smad7 inhibits both transforming growth factor β (TGF-β)- and BMP-induced Smad signaling. Smad7 can use both surfaces in its interaction with the ALK-2, -3, and -4 receptors, but only the basic groove is used in the interaction between Smad7 and the TGF-β type I receptor (TβRI, also known as ALK-5).
14. EP300 (Histone acetyltransferase p300) [nuclear factor] stabilizes SMAD3 by acetylation at Lys378 (TIRMSFVkGWGAEYR).
  Evidence (PMID 16862174; Homo sapiens): Smad proteins are crucial for the intracellular signaling of transforming growth factor-beta (TGF-beta). Upon their receptor-induced activation, Smad proteins are phosphorylated and translocated to the nucleus to activate the transcription of a select set of target genes. Here, we show that the co-activator p300/CBP bound and acetylated Smad3 as well as Smad2 in vivo, and that the acetylation was stimulated by TGF-beta.A major acetylation site of Smad3 by p300/CBP is Lys-378 in the MH2 domain (Smad3C) known to be critical for the regulation of transcriptional activity.
15. MAS1 (Proto-oncogene Mas) [receptor] down-regulates Inflammation (phenotype) (indirect).
  Evidence (PMID 23488800; Homo sapiens): The discovery that Ang-(1-7) offsets the major biological effects of Ang II has contributed to the realization that the RAS is composed of two opposing axes. The first axis is constituted by the enzyme ACE, with Ang II as the end product, and the AT1 receptor as the main effector mediating the biological actions of Ang II. The second axis results from ACE2-mediated hydrolysis of Ang II, leading to production of Ang-(1-7), with Mas receptor as the main effector conveying the vasodilator, antiproliferative, anti-inflammatory and anti-fibrotic effects of Ang-(1-7). Activation of the ACE2/Ang-(1-7)/Mas axis decreases inflammatory cell function and fibrogenesis in diverse models of human diseases.
16. ACE (Angiotensin-converting enzyme) [receptor] up-regulates the quantity of Angiotensin-2 [extracellular] by cleavage.
  Evidence (PMID 32201502; Homo sapiens): Ang I is subsequently converted into the major RAS effector peptide Ang II or Ang (1–8), through activity of the zinc-dependent protease ACE, which hydrolyzes two amino acids from the carboxy terminus of Ang I
17. AGTR1 (Type-1 angiotensin II receptor) [receptor] up-regulates Fibrosis (phenotype) (indirect).
  Evidence (PMID 32201502; Homo sapiens): Ang II binding to AT1 receptors has been implicated in inflammatory responses. Activation of this Ang II–AT1 receptor-dependent pathway is widely accepted to lead to organ damage and fibrosis.
18. AGTR1 [receptor] up-regulates Inflammation (phenotype) (indirect).
  Evidence (PMID 32201502; Homo sapiens): Ang II binding to AT1 receptors has been implicated in inflammatory responses. Activation of this Ang II–AT1 receptor-dependent pathway is widely accepted to lead to organ damage and fibrosis.
19. TGFBR1 (TGF-beta receptor type-1) [receptor] increases the expression of SERPINE1 [extracellular] by transcriptional regulation (indirect).
  Evidence (PMID 28520219; Homo sapiens): The transforming growth factor-β pathway is the major driver of fibrotic response. Plasminogen activator inhibitor-1 (PAI-1) is a crucial downstream target of this pathway. Transforming growth factor-β positively regulates PAI-1 gene expression via two main pathways including Smad-mediated canonical and non-canonical pathways.
20. TGFBR1 [receptor] up-regulates the activity of SMAD3 by phosphorylation at Ser425 (SIRCSSVs), Ser423 (SPSIRCSsVS).
  Evidence (PMID 19458083; Mus musculus, Mv1Lu cell, C2C12 cell): A major event leading to Smad3 activation is the TGF-beta-induced, TbetaRI-mediated phosphorylation at two C-terminal serine residues, Ser-423 and Ser-425, which triggers dissociation of Smad3 from its receptors to form a complex with Smad4 and accumulate in the nucleus
  Evidence (PMID 19458083; Mus musculus, Mv1Lu cell, C2C12 cell): A major event leading to smad3 activation is the tgf-beta-induced, tbetari-mediated phosphorylation at two c-terminal serine residues, ser-423 and ser-425, which triggers dissociation of smad3 from its receptors to form a complex with smad4 and accumulate in the nucleus
21. TGFBR2 (TGF-beta receptor type-2) [receptor] up-regulates the activity of TGFBR1 [receptor] by phosphorylation at Ser172 (SLDRPFIsEGTTLKD), Thr176 (PFISEGTtLKDLIYD).
  Evidence (PMID 8576253; Homo sapiens): Recent studies have revealed that upon TGF-beta binding several serine and threonine residues in the GS domain of TGF-beta type I receptor (T beta R-I) are phosphorylated by TGF-beta type II receptor (T beta R-II) and that the phosphorylation of GS domain is essential for TGF-beta signalingThese observations indicate that serine 172 and threonine 176 of T beta R-I are dispensable for extracellular matrix protein production but essential to the growth inhibition by TGF-beta
22. AGTR2 (Type-2 angiotensin II receptor) [receptor] up-regulates Apoptosis (phenotype) (indirect).
  Evidence (PMID 32201502; Homo sapiens): AT2 receptor stimulation has been associated, for instance, with protection of the brain against ischemia [94]. In essence, AT2 receptors are linked to vasodilatation, release of nitric oxide, tissue development and remodeling, by stimulating apoptosis and inhibition of cell growth
23. ACE2 (Angiotensin-converting enzyme 2) [receptor] up-regulates the quantity of Angiotensin 1-7 [extracellular] by cleavage.
  Evidence (PMID 32201502; Homo sapiens): At first, ACE2 has been demonstrated to induce conversion of Ang I into Ang (1–7) by means of intermediate production of Ang (1–9), a fragment with unknown function.
24. SMAD3 up-regulates Fibrosis (phenotype) (indirect).
  Evidence (PMID 30017632; Homo sapiens): Transforming growth factor-β1 (TGF-β1) is considered as a crucial mediator in tissue fibrosis and causes tissue scarring largely by activating its downstream small mother against decapentaplegic (Smad) signaling. Different TGF-β signalings play different roles in fibrogenesis. TGF-β1 directly activates Smad signaling which triggers pro-fibrotic gene overexpression. Excessive studies have demonstrated that dysregulation of TGF-β1/Smad pathway was an important pathogenic mechanism in tissue fibrosis. Smad2 and Smad3 are the two major downstream regulator that promote TGF-β1-mediated tissue fibrosis, while Smad7 serves as a negative feedback regulator of TGF-β1/Smad pathway thereby protects against TGF-β1-mediated fibrosis.
25. NfKb-p65/p50 (complex: NFKB1, RELA) [nuclear factor] up-regulates Fibrosis (phenotype) (indirect).
  Evidence (PMID 24168260; Homo sapiens): NF-κB, which can be activated by mitogen-activated protein kinases (MAPKs) (12), is responsible for the transcription of inflammatory factors and profibrotic cytokines, which promote an inflammatory response and fibrosis
26. NfKb-p65/p50 (complex) [nuclear factor] up-regulates Inflammation (phenotype) (indirect).
  Evidence (PMID 24168260; Homo sapiens): NF-κB, which can be activated by mitogen-activated protein kinases (MAPKs) (12), is responsible for the transcription of inflammatory factors and profibrotic cytokines, which promote an inflammatory response and fibrosis
27. SMAD3/SMAD4 (complex: SMAD3, SMAD4) [nuclear factor] increases the expression of BCL2L11 by transcriptional regulation (indirect).
  Evidence (PMID 17960585; Homo sapiens): Transforming growth factor-beta (TGF-beta) signaling is known to depend on the formation of Smad2/3-Smad4 transcription regulatory complexes. Functional analysis revealed that Smad3 and Smad4 were the predominant mediators of TGF-beta-induced apoptosis in Hep3B cells. We provide evidence that up-regulation of Bcl-2-interacting mediator of cell death (Bim), under the transcriptional control of Smad3-Smad4 signaling, is crucial to TGF-beta-induced apoptosis in Hep3B cells.
28. BCL2L11 (Bcl-2-like protein 11) up-regulates Apoptosis (phenotype) (indirect).
  Evidence (PMID 17960585; Homo sapiens, HEP-3B cell): Transforming growth factor-beta (TGF-beta) signaling is known to depend on the formation of Smad2/3-Smad4 transcription regulatory complexes. Functional analysis revealed that Smad3 and Smad4 were the predominant mediators of TGF-beta-induced apoptosis in Hep3B cells. We provide evidence that up-regulation of Bcl-2-interacting mediator of cell death (Bim), under the transcriptional control of Smad3-Smad4 signaling, is crucial to TGF-beta-induced apoptosis in Hep3B cells.

Genes: ACE, ACE2, AGT, AGTR1, AGTR2, BCL2L11, EP300, MAS1, NFKB1, RELA, REN, SERPINE1, SMAD3, SMAD4, SMAD7, TGFB1, TGFB2, TGFB3, TGFBR1, TGFBR2